Type: synthetic organic

Targets:
mitogen-activated protein kinase kinase 1 [MAP2K1] (allosteric modulator, negative; pIC50 7.7; human; PMID 19706763)
mitogen-activated protein kinase kinase 2 [MAP2K2] (allosteric modulator, negative; pIC50 7.3; human; PMID 19706763)

Ligand: refametinib